Level of organisation: Tissue
Organ: liver
Component: object Adenoma (D000236), action increased
Component: object Carcinoma (D002277), action increased
Component: process hepatocellular carcinoma (D006528), object Adenoma (D000236), action increased
Upstream events: Increase, Clonal Expansion of Altered Hepatic Foci; Activation, PPARα; Increase, cell proliferation (hepatocytes); Increase, Preneoplastic foci (hepatocytes); Increase, Cytotoxicity

Name: Increase, hepatocellular adenomas and carcinomas
Key event 719, AOP-Wiki

Part of:
- PPARα activation leading to hepatocellular adenomas and carcinomas in rodents (AOP 37, as adverse outcome)
- Constitutive androstane receptor activation leading to hepatocellular adenomas and carcinomas in the mouse and the rat (AOP 107, as adverse outcome)
- Inhibition of pyruvate dehydrogenase kinase leading to hepatocellular adenomas and carcinomas (in mouse and rat) (AOP 108, as adverse outcome)
- Androgen receptor activation leading to hepatocellular adenomas and carcinomas (in mouse and rat) (AOP 117, as adverse outcome)
- Chronic cytotoxicity leading to hepatocellular adenomas and carcinomas (in mouse and rat) (AOP 118, as adverse outcome)